KCNAB1 (Homo sapiens): relations recorded in HumanCyc
Pathway Commons derived these pairs by rule from the database's reactions. Any PMIDs belong to those reactions, and may not test the pair.

KCNAB1 catalyses a step that follows the step catalysed by SLC24A1.
KCNAB1 catalyses a step that precedes the step catalysed by SLC24A1.
KCNAB1 controls transport of the chemical potassium(1+) [PMID 9023774, 9230439, 9452476, 9831708, 10025409, 10219239 and 51 more].